MNXR151898: (S)-2-haloacid dehalogenase (configuration-retaining)

Reaction: Halide + a (2S)-2-hydroxycarboxylate = an (S)-2-haloacid + H2O
Not balanced or not checked.
Compounds:
- Halide (MNXM727917; keggC:C00462), H4*, charge 0, SMILES [H][*]([H])([H])[H]
- a (2S)-2-hydroxycarboxylate (MNXM732790; chebi:58123), C2H2O3*, charge -1, SMILES [*][C@H](O)C(=O)[O-]
- an (S)-2-haloacid (MNXM96149; chebi:137405), C2HO2*2, charge -1, SMILES [*]C([*])C(=O)[O-]
- H2O (WATER; mnx:WATER), H2O, charge 0, SMILES [H]O[H]
EC numbers: 3.8.1.11 (2-haloacid dehalogenase (configuration-retaining))

The same reaction in each source database:
- KEGG R07309 ((S)-2-haloacid dehalogenase (configuration-retaining)): (S)-2-Haloacid + H2O <=> (S)-2-Hydroxyacid + Halide
